Reaction: NAD+ + H2O + 5-Imidazoleacetaldehyde <-> NADH + H+ + 5-Imidazoleacetate (SABIO-RK)

Homo sapiens: aldehyde dehydrogenase (NAD+) (EC 1.2.1.3), ALDH9A1 (P49189). Source: Human aldehyde dehydrogenase. Activity with aldehyde metabolites of monoamines, diamines, and polyamines (PMID 2071588).
  H2O + 5-Imidazoleacetaldehyde + NAD+ => NADH + H+ + 5-Imidazoleacetate; tissue liver; rate law Michaelis-Menten; pH 7, 25 °C; kcat/Km(5-Imidazoleacetaldehyde) 0.3333 l g^-1 s^-1, kcat 1.533e-05 ± 1.833e-06 mol s^-1 g^-1, concentration(NAD+) 0.0005 M, Km(5-Imidazoleacetaldehyde) 5.9e-05 ± 8.5e-06 M